Curated chemical-gene interactions, Comparative Toxicogenomics Database
Organism: Oryctolagus cuniculus

Interactions in context:
- [the compound co-treated with 10,12-octadecadienoic acid] results in increased expression of CASP3 mRNA (PMID 31923252)
- [the compound co-treated with 10,12-octadecadienoic acid] results in decreased expression of PPARG mRNA (PMID 31923252)
- [the compound co-treated with 10,12-octadecadienoic acid] results in increased expression of SCD5 mRNA (PMID 31923252)

Effects on cell and tissue processes:
- [the compound co-treated with 10,12-octadecadienoic acid] results in decreased flagellated sperm motility, in Semen (PMID 31923252)
- [the compound co-treated with 10,12-octadecadienoic acid] results in decreased male gonad development, in Testis, Epithelium (PMID 31923252)
- [the compound co-treated with 10,12-octadecadienoic acid] affects regulation of unsaturated fatty acid biosynthetic process, in Epididymis, Adipose Tissue (PMID 31923252)

Compound: 9,11-linoleic acid (MeSH C046938)
